Organism: Homo sapiens
Source: HGNC, functional category of intercellular communication
Parent category: secreted peptidase

Members (12):
- AZU1, CFD, CMA1, CTSG, ELANE, GZMA, GZMB, GZMH, GZMK, GZMM, PRSS57, PRTN3

Category: immune serin protease